(Glycerophosphate)n (cpd12183) in ModelSEED biochemistry

formula C9H18O16P3R, charge -4, mass 324.0; SMILES *OC[C@@H](O)COP(=O)([O-])OC[C@@H](O)COP(=O)([O-])OC[C@@H](O)COP(=O)([O-])[O-]

Synonyms: (Glycerophosphate)n+1; (glycerophosphate)n+1; Poly(glycerol phosphate); poly (glycerol phosphate)

KEGG C02768; MetaCyc GLYCEROPHOSPHATEN1

Consumed in:
- UDP-glucose + (Glycerophosphate)n <=> UDP + alpha-D-Glucosylpoly(glycerol phosphate) (rxn06565, EC 2.4.1.52)
- (Glycerophosphate)n + UDP-GLUCOSE <=> UDP + alpha-D-Glucosylpoly(glycerol phosphate) (rxn17604, EC 2.4.1.52)